Gene cluster studied by experiment.
Organism: Acinetobacter venetianus
Genome: AJ243431 , 1-26953
Loci: wzc-wzb-wza-ORFA-ORFB-ORFC-wzx-wzy-ORFD-ORFE-ORFF-ORFG-ORFH-ORFI-ORFJ-ORFK-gaIU-ugd-pgI-gaIE-pgm
Evidence: Southern Blot, transposon mutagenesis
PMID: 11429470

Genes in order:

mip, 1-534 (-)
wzc, 711-2891 (-): transporter, TC 8.A.3.3.3
wzb, 2911-3339 (-)
wza, 3345-4445 (-): transporter, TC 1.B.18.3.1
weeA, 5062-6192 (+)
weeB, 6225-7478 (+)
weeC, 7479-8033 (+)
wzx, 8039-9244 (+)
wzy, 9241-10551 (+)
weeD, 10552-11511 (+)
weeE, 11511-13649 (+)
weeF, 13646-15460 (+): CAZyme, PL12 + PL0
weeG, 15457-16668 (+): CAZyme, GT4
weeH, 16670-17281 (+): transporter, TC 9.B.18.1.2
weeI, 17278-17928 (+)
weeJ, 17960-19135 (+): signal transduction protein, Aminotran_1_2
weeK, 19273-21147 (+): transporter, TC 9.B.18.2.1
galU, 21161-22036 (+)
ugd, 22053-23303 (+)
pgi, 23306-24979 (+)
galE, 24972-25988 (+)
pgm, 26036-26953 (-)

Name of this entry: emulsan biosynthesis locus of Acinetobacter venetianus (PUL0036).